STXBP2: pathway-derived functional interactions
Reactome functional interaction network. Organism: Homo sapiens.

STXBP2 inhibits (-) [inhibition] TXLNA.
STXBP2 is functionally linked, without direction, to [same complex, same reaction] STX1A.